Organism: Pseudomonas aeruginosa PAO1
Location: Periplasmic
General function: glutathione metabolic process
Specific function: gamma-glutamyltransferase activity

Reactions
S-Substituted-Glutathione + Water => CPD-6262 + L-glutamate
glutathione + Amino-Acids-20 => Cysteinylglycine + 5-L-GLUTAMYL-L-AMINO-ACID

Gene Ontology
Function: gamma-glutamyltransferase activity
Process: glutathione metabolic process

Protein: probable gamma-glutamyltranspeptidase (PA0164)